Organism: Homo sapiens

Regulation collected from pathway and interaction resources:
AKT1 (RAC-alpha serine/threonine-protein kinase) activates (majority of sources) or inhibits [this gene product] [ACSN, BEL-Large-Corpus, Cui2007, HINT, HPRD, HPRD-phos, IntAct, Lit-BM-17, Macrophage, NCI-PID, NetworKIN, PhosphoPoint, PhosphoSite, REACH, Reactome, SIGNOR, SPIKE, Wang, dbPTM, iPTMnet, phosphoELM; PMID 10102273, 10217147, 11154281, 11463845, 11715018, 11756412, 11923280, 15169778, 16680151, 17646672, 17680028, 18593906, 19216069, 20214616, 20398329, 20452955, 9829964, 21775285, 20068231, 21621563, 25241761, 35512704, 17570479, 11864996, 11953455, 11994454, 19188143, 19703413, 19951971, 24339054, 26579442, 21798082, 17522590, 18988627, 23331499, 26192618, 21329882]
AKT3 (RAC-gamma serine/threonine-protein kinase) inhibits [this gene product] [ACSN, KEGG, REACH, Reactome, SIGNOR, TCRcuration, Wang, iPTMnet; PMID 10102273, 10217147, 11463845, 11756412, 16680151, 17646672, 17680028, 18593906, 19216069, 20214616, 20398329, 20452955, 9829964, 19188143, 19703413, 19951971, 15023346, 23109003]
SGK1 (Serine/threonine-protein kinase Sgk1) inhibits (majority of sources) or activates [this gene product] [ACSN, HPRD, HPRD-phos, NCI-PID, PhosphoPoint, PhosphoSite, REACH, RLIMS-P, SIGNOR, SPIKE, SignaLink3, Sparser, Wang, dbPTM, iPTMnet, phosphoELM; PMID 11154281, 18570873, 18925875, 19584721, 20338997, 20068231, 10102273, 20738430, 21531565, 21963429, 23161797, 24558442, 27187382, 29017179, 32728395, 32976773, 18985696, 23331499]
IKBKB (Inhibitor of nuclear factor kappa-B kinase subunit beta) inhibits [this gene product] [ACSN, HINT, HPRD, InnateDB, Lit-BM-17, NCI-PID, PhosphoNetworks, PhosphoPoint, PhosphoSite, REACH, SIGNOR, SPIKE, Sparser, Wang, iPTMnet, phosphoELM; PMID 15084260, 20300203, 22531926, 25241761, 16806782, 19188143, 19701188, 20625400, 21443462, 21911455, 22649777, 23262029, 23691078, 25849741, 30142927, 30909600]
AKT2 (RAC-beta serine/threonine-protein kinase) inhibits [this gene product] [ACSN, Reactome, SIGNOR, Wang, iPTMnet; PMID 10102273, 10217147, 11463845, 11756412, 16680151, 17646672, 17680028, 18593906, 19216069, 20214616, 20398329, 20452955, 9829964, 19188143, 19951971]
FOXO1 (Forkhead box protein O1) acts on [this gene product] [ACSN; PMID 10783894, 11094066, 11154281, 11994454, 15509806, 15668399, 16288288, 17646672, 18644865, 20673124]
MDM2 (E3 ubiquitin-protein ligase Mdm2) acts on [this gene product] [ACSN, SPIKE; PMID 11715018, 11923280, 15084260, 15169778, 16307918, 17158541, 19321440, 20679392, 10102273]
PIM1 (Serine/threonine-protein kinase pim-1) inhibits [this gene product] [ACSN, HPRD, PhosphoSite, REACH, SIGNOR, iPTMnet, phosphoELM; PMID 10102273, 18593906, 15837797, 21777391, 26376801, 33408118, 34475505, 26279144]
SIRT1 (NAD-dependent protein deacetylase sirtuin-1) inhibits (majority of sources) or activates [this gene product] [BioGRID, HINT, HPRD, IntAct, KEGG, SIGNOR, SPIKE, Wang; PMID 21713995, 14976264, 15126506, 24003218, 14980222, 15917664]
STK4 (Serine/threonine-protein kinase 4) activates [this gene product] [PhosphoSite, REACH, SIGNOR, SPIKE, dbPTM, iPTMnet; PMID 16751106, 18394876, 22898666, 27769056, 28521392, 18985696]
CTNNB1 (Catenin beta-1) activates [this gene product] [HINT, SPIKE, SignaLink3, Wang; PMID 15905404, 29361949, 17254970, 21071413, 23331499]
TP53 (Cellular tumor antigen p53) acts on [this gene product] [BioGRID, HINT, RLIMS-P, SPIKE; PMID 18824006, 14976264, 15604409, 24864229, 16757565]
IKBKE (Inhibitor of nuclear factor kappa-B kinase subunit epsilon) inhibits [this gene product] [ACSN, InnateDB, PhosphoSite, RLIMS-P, SIGNOR, Sparser, iPTMnet, phosphoELM; PMID 15084260, 20300203, 22531926, 23691078]
MAPK1 (Mitogen-activated protein kinase 1) inhibits [this gene product] [PhosphoSite, RLIMS-P, SIGNOR, SPIKE, iPTMnet; PMID 18204439, 22128155, 29445193, 10102273]
PRKAA1 (5'-AMP-activated protein kinase catalytic subunit alpha-1) activates [this gene product] [PhosphoSite, SIGNOR, iPTMnet; PMID 29445193, 17711846, 17900900, 22848740]
PRKAA2 (5'-AMP-activated protein kinase catalytic subunit alpha-2) acts on [this gene product] [PhosphoSite, REACH, dbPTM, iPTMnet; PMID 17711846, 22474372, 34421352, 21329882]
CHUK (Inhibitor of nuclear factor kappa-B kinase subunit alpha) inhibits [this gene product] [ACSN, HPRD, InnateDB, NCI-PID, PhosphoPoint, PhosphoSite, SIGNOR, Sparser, Wang, iPTMnet, phosphoELM; PMID 15084260, 20300203, 23691078]
CHUK+IKBKB+IKBKG complex inhibits [this gene product] [SIGNOR, SPIKE; PMID 15084260, 19188143, 18985696]
DYRK1A (Dual specificity tyrosine-phosphorylation-regulated kinase 1A) inhibits [this gene product] [REACH, SIGNOR, iPTMnet; PMID 19188143, 27796319, 33316942]
MAPK14 (Mitogen-activated protein kinase 14) activates [this gene product] [HPRD, PhosphoSite, SIGNOR, Sparser, iPTMnet; PMID 23857333, 22128155, 27532863]
MAPK8 (Mitogen-activated protein kinase 8) acts on [this gene product] [PhosphoSite, REACH, Sparser, iPTMnet; PMID 26470730, 27669435, 32792864]
MAPKAPK5 (MAP kinase-activated protein kinase 5) activates [this gene product] [Reactome, SIGNOR, Sparser, dbPTM, iPTMnet; PMID 21329882, 22800433, 17711846]
MST1 (Hepatocyte growth factor-like protein) activates [this gene product] [ACSN, NCI-PID, Wang; PMID 12040186, 20028971, 16751106]
PPP2CA (Serine/threonine-protein phosphatase 2A catalytic subunit alpha isoform) activates [this gene product] [SIGNOR, SPIKE; PMID 20110348, 17322870, 19029949]
PRKAA1+PRKAA2+PRKAB1+PRKAB2+PRKAG1+PRKAG2+PRKAG3 complex activates [this gene product] [SIGNOR; PMID 17711846, 17900900, 22848740]
AKT1 inhibits [this gene product] [TCRcuration; PMID 15023346, 23109003]
CSNK1A1 (Casein kinase I isoform alpha) inhibits [this gene product] [SIGNOR, iPTMnet; PMID 20110348, 19188143]
HIF1A (Hypoxia-inducible factor 1-alpha) acts on [this gene product] [ACSN, SPIKE; PMID 18158893, 18268343]
PPP4C (Serine/threonine-protein phosphatase 4 catalytic subunit) activates [this gene product] [SignaLink3; PMID 16530049, 23331499]
PRKAB1 (5'-AMP-activated protein kinase subunit beta-1) activates [this gene product] [Wang, dbPTM; PMID 17711846, 21329882]
PRKAG2 (5'-AMP-activated protein kinase subunit gamma-2) acts on [this gene product] [SIGNOR; PMID 17711846, 22848740]
SGK2 (Serine/threonine-protein kinase Sgk2) inhibits [this gene product] [HPRD, PhosphoPoint, PhosphoSite, SIGNOR, iPTMnet, phosphoELM; PMID 10102273, 11154281]
SGK3 (Serine/threonine-protein kinase Sgk3) inhibits [this gene product] [HPRD, PhosphoPoint, PhosphoSite, SIGNOR, iPTMnet, phosphoELM; PMID 10102273, 11154281]
SHC1 (SHC-transforming protein 1) inhibits [this gene product] [InnateDB, SPIKE; PMID 18385518, 15930121]
AR (Androgen receptor) inhibits [this gene product] [SPIKE; PMID 18391971]
CDK6 (Cyclin-dependent kinase 6) activates [this gene product] [REACH, SIGNOR; PMID 28778953]
EGLN2 (Prolyl hydroxylase EGLN2) inhibits [this gene product] [SIGNOR; PMID 24990963]
EP300 (Histone acetyltransferase p300) inhibits [this gene product] [HPRD, SPIKE, Wang; PMID 11896584]
HDAC1 (Histone deacetylase 1) activates [this gene product] [SIGNOR; PMID 24463822]
KAT2B (Histone acetyltransferase KAT2B) activates [this gene product] [SPIKE, Wang; PMID 14976264]
MAPK3 (Mitogen-activated protein kinase 3) inhibits [this gene product] [PhosphoSite, SIGNOR, iPTMnet; PMID 19282669]
MELK (Maternal embryonic leucine zipper kinase) inhibits [this gene product] [SIGNOR; PMID 28938528]
PLK1 (Serine/threonine-protein kinase PLK1) inhibits [this gene product] [SIGNOR; PMID 26280018]
TSC22D3 (TSC22 domain family protein 3) inhibits [this gene product] [SIGNOR; PMID 20018851]
TYRO3 (Tyrosine-protein kinase receptor TYRO3) inhibits [this gene product] [SIGNOR; PMID 21291561]
YWHAQ (14-3-3 protein theta) inhibits (majority of sources) or activates [this gene product] [Cui2007, KEGG, Macrophage, Wang; PMID 10102273]
Signalling regulators without a cited paper, each inhibits [this gene product]: HCLS1 [KEGG]; ROS1 [Cui2007, Wang]
Signalling regulators without a cited paper, each activates [this gene product]: ITGB1, PTK2B [Cui2007, Wang]; TP73 [Wang]
Signalling regulators without a cited paper, each acts on [this gene product]: PDK1 [HPRD, PhosphoSite, phosphoELM]
TP53 (Cellular tumor antigen p53) induces transcription of [this gene product] [ExTRI, GEREDB, TRRUST, DoRothEA confidence D; PMID 18431742, 19299143, 19427386, 20564353]
[this gene product] ([this gene product]) induces transcription of [this gene product] [IntAct, SIGNOR; PMID 20072126, 22848740]
SIRT1 (NAD-dependent protein deacetylase sirtuin-1) represses transcription of [this gene product] [TRRUST; PMID 17558024, 21841822]
ABL1 (Tyrosine-protein kinase ABL1) induces transcription of [this gene product] [TRRUST; PMID 15509806]
CREB1 (Cyclic AMP-responsive element-binding protein 1) induces transcription of [this gene product] [IntAct, ReMap, DoRothEA confidence D; PMID 24298014]
E2F1 (Transcription factor E2F1) induces transcription of [this gene product] [ExTRI, GEREDB, NTNU.Curated, PAZAR, ReMap, DoRothEA confidence B; PMID 17482685]
EPAS1 (Endothelial PAS domain-containing protein 1) regulates transcription of [this gene product] [PAZAR; PMID 20061373]
FOS (Protein c-Fos) induces transcription of [this gene product] [IntAct, PAZAR, ReMap, DoRothEA confidence B; PMID 24298014]
FOXO1 (Forkhead box protein O1) induces transcription of [this gene product] [ARACNe-GTEx, Pavlidis2021, ReMap, DoRothEA confidence C; PMID 20088826]
FOXP3 (Forkhead box protein P3) regulates transcription of [this gene product] [HTRIdb; PMID 20554955]
FOXS1 (Forkhead box protein S1) represses transcription of [this gene product] [SIGNOR; PMID 18288644]
GATA2 (Endothelial transcription factor GATA-2) induces transcription of [this gene product] [DoRothEA-A, ENCODE-proximal, ORegAnno, PAZAR, ReMap, DoRothEA confidence A; PMID 22951020]
JUN (Transcription factor Jun) induces transcription of [this gene product] [IntAct, ReMap, DoRothEA confidence D; PMID 24298014]
NFKB1 (Nuclear factor NF-kappa-B p105 subunit) induces transcription of [this gene product] [TRRUST, DoRothEA confidence D; PMID 19299143]
NR3C1 (Glucocorticoid receptor) induces transcription of [this gene product] [HOCOMOCO, ReMap, SIGNOR, DoRothEA confidence C; PMID 22848740]
PPARGC1A (Peroxisome proliferator-activated receptor gamma coactivator 1-alpha) represses transcription of [this gene product] [SIGNOR; PMID 20404331]
RELA (Transcription factor p65) induces transcription of [this gene product] [TRRUST, DoRothEA confidence D; PMID 19299143]
SIRT3 (NAD-dependent protein deacetylase sirtuin-3, mitochondrial) regulates transcription of [this gene product] [TRRUST; PMID 23665396]
SMAD3 (SMAD family member 3) induces transcription of [this gene product] [IntAct, ReMap, DoRothEA confidence D; PMID 25065622]
STAT3 (Signal transducer and activator of transcription 3) induces transcription of [this gene product] [ExTRI, NTNU.Curated; PMID 21730069]
TEAD1 (Transcriptional enhancer factor TEF-1) induces transcription of [this gene product] [SIGNOR; PMID 21211055]
TSC22D3 (TSC22 domain family protein 3) represses transcription of [this gene product] [TRRUST; PMID 20018851]
hsa-miR-155-5p targets the mRNA of [this gene product] [miRTarBase, miRecords, ncRDeathDB; PMID 20371610, 21304824, 23970205, 27091996, 28006785, 28401267, 33742606, 25480585]
hsa-miR-96 targets the mRNA of [this gene product] [miRTarBase; PMID 21203424, 25369914, 31598681, 32100957]
hsa-miR-155* targets the mRNA of [this gene product] [miRTarBase, ncRDeathDB; PMID 31828217, 32284792, 25480585]
hsa-miR-182-5p targets the mRNA of [this gene product] [miRTarBase, ncRDeathDB; PMID 19188590, 23262295, 24871856]
hsa-miR-182* targets the mRNA of [this gene product] [miRTarBase, ncRDeathDB; PMID 33997179, 24871856]
hsa-miR-21 targets the mRNA of [this gene product] [miRTarBase, ncRDeathDB; PMID 34786052, 23710745]
hsa-miR-223-3p targets the mRNA of [this gene product] [miRTarBase; PMID 24324762, 31695022]
hsa-miR-23a-3p targets the mRNA of [this gene product] [miRTarBase; PMID 22084234, 22095742]
hsa-miR-29a-3p targets the mRNA of [this gene product] [miRTarBase; PMID 24467486, 31733095]
hsa-miR-9 targets the mRNA of [this gene product] [miRTarBase; PMID 23509296, 32612392]
hsa-miR-100 targets the mRNA of [this gene product] [miRTarBase; PMID 33520966]
hsa-miR-126 targets the mRNA of [this gene product] [miRTarBase; PMID 23603512]
hsa-miR-132 targets the mRNA of [this gene product] [ncRDeathDB; PMID 23585551]
hsa-miR-132* targets the mRNA of [this gene product] [ncRDeathDB; PMID 23585551]
hsa-miR-197 targets the mRNA of [this gene product] [miRTarBase; PMID 26540468]
hsa-miR-21* targets the mRNA of [this gene product] [ncRDeathDB; PMID 23710745]
hsa-miR-212-3p targets the mRNA of [this gene product] [ncRDeathDB; PMID 23585551]
hsa-miR-212-5p targets the mRNA of [this gene product] [ncRDeathDB; PMID 23585551]
hsa-miR-221 targets the mRNA of [this gene product] [miRTarBase; PMID 20388878]
hsa-miR-222-3p targets the mRNA of [this gene product] [miRTarBase; PMID 20388878]
hsa-miR-301;hsa-miR-301a targets the mRNA of [this gene product] [miRTarBase; PMID 38630149]
hsa-miR-629-3p targets the mRNA of [this gene product] [miRTarBase; PMID 31853302]
hsa-miR-874-3p targets the mRNA of [this gene product] [miRTarBase; PMID 37272921]
Phosphorylation at Ser7 by MAPK14 [HPRD, PhosphoSite, SIGNOR, Sparser; PMID 22128155, 27532863]
Phosphorylation at Ser12 by MAPK1 [PhosphoSite, RLIMS-P; PMID 29445193]; MAPK3 [PhosphoSite]; MAPK14 [HPRD, PhosphoSite]
Phosphorylation at Ser30 by PRKAA1 [PhosphoSite]
Dephosphorylation at Thr32 by PPP2CA [SIGNOR; PMID 20110348]
Phosphorylation at Thr32 by SGK1 [HPRD, KEA, NCI-PID, PhosphoSite, REACH, RLIMS-P, SIGNOR, Sparser, phosphoELM; PMID 11154281, 10102273, 20738430, 21531565, 21963429, 23161797, 24558442, 27187382, 29017179]; AKT1 [BEL-Large-Corpus, HPRD, KEA, NCI-PID, PhosphoSite, Reactome, SIGNOR, dbPTM, phosphoELM; PMID 10102273, 11154281, 17570479, 11864996, 11953455, 11994454, 19188143, 19951971]; PIM1 [HPRD, PhosphoSite, REACH, SIGNOR, phosphoELM; PMID 18593906, 26279144]; SGK3 [HPRD, KEA, PhosphoSite, phosphoELM; PMID 10102273, 11154281]; AKT3 [Reactome, SIGNOR; PMID 19188143, 19951971]; AKT2 [Reactome, SIGNOR; PMID 19188143, 19951971]; SGK2 [HPRD, KEA, PhosphoSite, SIGNOR, phosphoELM; PMID 10102273, 11154281]; PPP2CA [SIGNOR; PMID 20110348]; PDK1 [HPRD, PhosphoSite, phosphoELM]
Phosphorylation at Thr179 by PRKAB1 [PhosphoSite, SIGNOR, dbPTM; PMID 17711846]; PRKAA2 [PhosphoSite, SIGNOR, dbPTM; PMID 17711846]; PRKAG2 [PhosphoSite, SIGNOR; PMID 17711846]; PRKAG1 [PhosphoSite, SIGNOR; PMID 17711846]; PRKAG3 [PhosphoSite, SIGNOR; PMID 17711846]; PRKAA1 [PhosphoSite, SIGNOR; PMID 17711846]; PRKAB2 [PhosphoSite, SIGNOR; PMID 17711846]
Phosphorylation at Ser209 by STK4 [PhosphoSite, REACH, SIGNOR, dbPTM; PMID 18394876, 22898666, 27769056, 28521392, 16751106]
Phosphorylation at Ser215 by MAPKAPK5 [Reactome, SIGNOR, Sparser, dbPTM; PMID 21329882, 22800433]; STK4 [PhosphoSite, REACH; PMID 28521392]
Phosphorylation at Ser231 by STK4 [PhosphoSite, REACH; PMID 28521392]
Phosphorylation at Ser232 by STK4 [PhosphoSite, REACH; PMID 28521392]
Phosphorylation at Ser243 by STK4 [PhosphoSite]
Dephosphorylation at Ser253 by PPP2CA [SIGNOR; PMID 20110348]
Phosphorylation at Ser253 by AKT1 [HPRD, KEA, NCI-PID, PhosphoSite, REACH, Reactome, SIGNOR, dbPTM, phosphoELM; PMID 11154281, 20068231, 10102273, 17570479, 11953455, 19188143, 19703413, 19951971, 24339054, 26579442, 21329882]; SGK1 [HPRD, KEA, PhosphoSite, REACH, SIGNOR, Sparser, phosphoELM; PMID 11154281, 20068231, 10102273, 21531565, 23161797, 24558442, 27187382, 29017179]; AKT3 [REACH, Reactome, SIGNOR; PMID 19188143, 19703413, 19951971]; PIM1 [HPRD, PhosphoSite, REACH, SIGNOR, phosphoELM; PMID 18593906, 26279144]; SGK3 [HPRD, KEA, PhosphoSite, SIGNOR, phosphoELM; PMID 10102273, 11154281]; AKT2 [Reactome, SIGNOR; PMID 19188143, 19951971]; SGK2 [HPRD, KEA, PhosphoSite, SIGNOR, phosphoELM; PMID 10102273, 11154281]; PPP2CA [SIGNOR; PMID 20110348]; PDK1 [HPRD, PhosphoSite, phosphoELM]
Phosphorylation at Ser294 by MAPK3 [PhosphoSite, SIGNOR; PMID 19282669]; MAPK1 [PhosphoSite, SIGNOR; PMID 18204439]; MAPK14 [PhosphoSite]
Phosphorylation at Ser315 by SGK1 [HPRD, KEA, NCI-PID, PhosphoSite, REACH, RLIMS-P, SIGNOR, Sparser, dbPTM, phosphoELM; PMID 11154281, 21531565, 23161797, 24558442, 32976773, 10102273]; AKT1 [KEA, NCI-PID, Reactome, SIGNOR; PMID 17570479, 10102273, 11953455, 19188143, 19951971]; AKT3 [Reactome, SIGNOR; PMID 19188143, 19951971]; AKT2 [Reactome, SIGNOR; PMID 19188143, 19951971]; SGK3 [HPRD, KEA, PhosphoSite, phosphoELM; PMID 11154281]; SGK2 [HPRD, KEA, PhosphoSite, phosphoELM; PMID 11154281]
Phosphorylation at Ser318 by CSNK1A1 [SIGNOR; PMID 20110348]
Phosphorylation at Ser321 by CSNK1A1 [SIGNOR; PMID 20110348]
Phosphorylation at Ser325 by CDK6 [REACH, SIGNOR; PMID 28778953]
Phosphorylation at Ser330 by DYRK1A [SIGNOR; PMID 19188143]
Phosphorylation at Ser344 by MAPK3 [PhosphoSite, SIGNOR; PMID 19282669]; MAPK1 [PhosphoSite, SIGNOR; PMID 18204439]; MAPK14 [PhosphoSite]
Phosphorylation at Ser399 by PRKAB1 [PhosphoSite, SIGNOR, dbPTM; PMID 17711846]; PRKAA2 [PhosphoSite, SIGNOR, dbPTM; PMID 17711846]; PRKAG2 [SIGNOR; PMID 17711846]; PRKAG1 [SIGNOR; PMID 17711846]; PRKAG3 [SIGNOR; PMID 17711846]; PRKAA1 [PhosphoSite, SIGNOR; PMID 17711846]; PRKAB2 [SIGNOR; PMID 17711846]
Phosphorylation at Ser413 by PRKAB1 [PhosphoSite, SIGNOR, dbPTM; PMID 17711846, 22848740]; PRKAA2 [PhosphoSite, SIGNOR, dbPTM; PMID 17711846, 22848740]; PRKAG2 [PhosphoSite, SIGNOR; PMID 17711846, 22848740]; PRKAG1 [PhosphoSite, SIGNOR; PMID 17711846, 22848740]; PRKAG3 [PhosphoSite, SIGNOR; PMID 17711846, 22848740]; PRKAA1 [PhosphoSite, SIGNOR; PMID 17711846, 22848740]; PRKAB2 [PhosphoSite, SIGNOR; PMID 17711846, 22848740]
Phosphorylation at Ser425 by MAPK3 [PhosphoSite, SIGNOR; PMID 19282669]; MAPK1 [PhosphoSite, SIGNOR; PMID 18204439]; MAPK14 [PhosphoSite]
Phosphorylation at Ser551 by MAPKAPK5 [dbPTM; PMID 21329882]
Phosphorylation at Ser555 by MAPKAPK5 [PhosphoSite, SIGNOR, dbPTM; PMID 17711846, 21329882]; PRKAB1 [PhosphoSite, SIGNOR, dbPTM; PMID 17711846, 21329882]; PRKAA2 [PhosphoSite, SIGNOR, dbPTM; PMID 17711846, 21329882]; PRKAG2 [PhosphoSite, SIGNOR; PMID 17711846]; PRKAG1 [PhosphoSite, SIGNOR; PMID 17711846]; PRKAG3 [PhosphoSite, SIGNOR; PMID 17711846]; PRKAA1 [PhosphoSite, SIGNOR; PMID 17711846]; PRKAB2 [PhosphoSite, SIGNOR; PMID 17711846]
Phosphorylation at Ser574 by MAPK8 [PhosphoSite, REACH; PMID 27669435]
Phosphorylation at Ser588 by PRKAB1 [PhosphoSite, SIGNOR, dbPTM; PMID 17711846]; PRKAA2 [PhosphoSite, SIGNOR, dbPTM; PMID 17711846]; PRKAG2 [SIGNOR; PMID 17711846]; PRKAG1 [SIGNOR; PMID 17711846]; PRKAG3 [SIGNOR; PMID 17711846]; PRKAA1 [PhosphoSite, SIGNOR; PMID 17711846]; PRKAB2 [SIGNOR; PMID 17711846]
Phosphorylation at Ser626 by PRKAB1 [PhosphoSite, SIGNOR, dbPTM; PMID 17711846]; PRKAA2 [PhosphoSite, SIGNOR, dbPTM; PMID 17711846]; PRKAG2 [PhosphoSite, SIGNOR; PMID 17711846]; PRKAG1 [PhosphoSite, SIGNOR; PMID 17711846]; PRKAG3 [PhosphoSite, SIGNOR; PMID 17711846]; PRKAA1 [PhosphoSite, SIGNOR; PMID 17711846]; PRKAB2 [PhosphoSite, SIGNOR; PMID 17711846]
Phosphorylation at Ser644 by IKBKB [KEA, NCI-PID, PhosphoNetworks, PhosphoSite, REACH, SIGNOR, Sparser, phosphoELM; PMID 15084260, 16806782, 19188143, 19701188, 20625400, 21443462, 21911455, 22649777, 23262029, 23691078, 25849741, 30142927, 30909600]; CHUK [NCI-PID, PhosphoSite, SIGNOR, Sparser, phosphoELM; PMID 15084260, 23691078, 19188143]; IKBKG [NCI-PID, PhosphoSite, SIGNOR, Sparser, phosphoELM; PMID 15084260, 23691078, 19188143]; IKBKE [PhosphoSite, RLIMS-P, SIGNOR, Sparser, phosphoELM; PMID 23691078]
Binding partners, no direction known: CDK1 [KEGG]; CREBBP [HINT, Lit-BM-17; PMID 15126506, 22474372, 25609649]; CRYAB [KEGG]; FOXG1 [HPRD, SPIKE, Wang; PMID 15084259, 18391971]; [this gene product] [HINT, NetPath; PMID 17940099, 20562859, 15084259]; IGFALS [KEGG]; PCK1 [KEGG]; SLC12A9 [KEGG]; SLC25A22 [KEGG]; SLC37A4 [KEGG]; SMAD2 [CancerCellMap, HPRD, NetPath, Wang; PMID 15084259]; SMAD3 [BioGRID, HINT, HPRD, IntAct, NetPath, SPIKE, Wang; PMID 24920680, 15084259, 21532621]; SMAD4 [CancerCellMap, HINT, HPRD, IntAct, NetPath, SPIKE, Wang; PMID 15084259, 21532621, 35512704]; SMC3 [KEGG]; YWHAB [HINT, InnateDB, SPIKE; PMID 19940129, 20562859, 24255178, 33961781, 35271311, 16751106]; YWHAE [HINT, IntAct; PMID 20562859, 35271311, 35874228, 36931259]; YWHAG [HINT, HPRD; PMID 33961781, 35271311, 15324660]; YWHAZ [BioGRID, DOMINO, HINT, HPRD, IntAct, LMPID, SPIKE; PMID 10102273, 25271362, 11864996, 33961781, 35271311]

Intercellular roles and location: intracellular
SIGNOR pathways: Inhibition of Apoptosis; Insulin Signaling; Integrin Signaling
NetPath pathways: Advanced glycation end-products (AGE/RAGE); B cell receptor (BCR); Brain-derived neurotrophic factor (BDNF); Follicle-stimulating hormone (FSH); Gastrin; Ghrelin; Interleukin-2 (IL-2); Interleukin-3 (IL-3); Interleukin-5 (IL-5); Interleukin-6 (IL-6); Interleukin-7 (IL-7); Kit Receptor; Prolactin; Thymic stromal lymphopoietin (TSLP); Tumor necrosis factor (TNF) alpha
SignaLink pathways: Innate immune pathways; Receptor tyrosine kinase; T-cell receptor; TNF pathway

Target: FOXO3
Identifier: O43524
Protein name: Forkhead box protein O3